ZNF41 (Homo sapiens): relations recorded in Comparative Toxicogenomics Database
This database curates links between chemicals and genes. Its gene-to-gene pairs are inferred by rule, often only because both genes are linked to the same chemical, so the cited papers may not show a direct effect.

ZNF41 is affected by CGP 52608 [PMID 28238834]; Lactic Acid [PMID 30851411]; Resveratrol [PMID 23557933]; benzo[a]pyrene [PMID 27901495]; doxorubicin [PMID 29803840]; gallic acid [PMID 34408198]; hydrogen peroxide [PMID 18951874]; hydroquinone O-beta-D-glucopyranoside [PMID 17103032]; iron dichloride [PMID 35984750]; methylarsonous acid [PMID 23487506]; sunitinib [PMID 31533062]; urethane [PMID 28818685].
ZNF41 is in a complex with RORA.